Organism: Homo sapiens
Source: UniProt family, family

Members (6):
1. GPC1, GPC2, GPC3, GPC4, GPC5, GPC6

Category: Glypican